MNXR119991: lipid A phosphoethanolamine transferase

Reaction: lipid A 1,4'-bis(2-aminoethyl diphosphate) (E. coli) + a 1,2-diacyl-sn-glycerol = H(+) + lipid A hexaacyl 1-(2-aminoethyl diphosphate) (E. coli) + a phosphatidylethanolamine
Mass and charge balanced.
Compounds:
- lipid A 1,4'-bis(2-aminoethyl diphosphate) (E. coli) (MNXM146581; chebi:87096), C98H188N4O31P4, charge -2, SMILES CCCCCCCCCCCCCC(=O)O[C@H](CCCCCCCCCCC)CC(=O)O[C@@H]1[C@@H](NC(=O)C[C@@H](CCCCCCCCCCC)OC(=O)CCCCCCCCCCC)[C@H](OC[C@H]2O[C@H](OP(=O)([O-])OP(=O)([O-])OCC[NH3+])[C@H](NC(=O)C[C@H](O)CCCCCCCCCCC)[C@@H](OC(=O)C[C@H](O)CCCCCCCCCCC)[C@@H]2O)O[C@H](CO)[C@H]1OP(=O)([O-])OP(=O)([O-])OCC[NH3+]
- a 1,2-diacyl-sn-glycerol (MNXM738562; metacycM:DIACYLGLYCEROL), C5H6O5*2, charge 0, SMILES [*]C(=O)OC[C@H](CO)OC([*])=O
- H(+) (MNXM1; mnx:PROTON), H, charge 1, SMILES [H+]
- lipid A hexaacyl 1-(2-aminoethyl diphosphate) (E. coli) (MNXM728635; chebi:87095), C96H181N3O28P3, charge -3, SMILES CCCCCCCCCCCCCC(=O)O[C@H](CCCCCCCCCCC)CC(=O)O[C@@H]1[C@@H](NC(=O)C[C@@H](CCCCCCCCCCC)OC(=O)CCCCCCCCCCC)[C@H](OC[C@H]2O[C@H](OP(=O)([O-])OP(=O)([O-])OCC[NH3+])[C@H](NC(=O)C[C@H](O)CCCCCCCCCCC)[C@@H](OC(=O)C[C@H](O)CCCCCCCCCCC)[C@@H]2O)O[C@H](CO)[C@H]1OP(=O)([O-])[O-]
- a phosphatidylethanolamine (MNXM734020; metacycM:L-1-PHOSPHATIDYL-ETHANOLAMINE), C7H12NO8P*2, charge 0, SMILES [*]C(=O)OC[C@H](COP(=O)([O-])OCC[NH3+])OC([*])=O
EC numbers: 2.7.8.43 (lipid A phosphoethanolamine transferase)

The same reaction in each source database:
- MetaCyc RXN-16284: a phosphatidylethanolamine + lipid A 1-(2-aminoethyl diphosphate) (E. coli) + H+ => a 1,2-diacyl-sn-glycerol + lipid A 1,4'-bis(2-aminoethyl diphosphate) (E. coli)
